Candidate Homo sapiens genes, from OCR of the figure and alias matching: NTF3, SORT1, NTRK3, NTRK1, PLCG1, PLCG2, NTRK2

Caption: Therapeutic inhibition of oncogenic signaling in ETV6‐NTRK3 fusion–positive tumors. The wild‐type transmembrane TRKC protein dimerizes and auto‐phosphorylates following NT‐3 binding, leading to regulated activation of the PI3K‐AKT pathway. NT‐3 also binds with lower affinity to wild‐type TRKA and TRKB, activating downstream signal trasnduction effectors including PI3K‐AKT, RAS‐MAPK, and PLCγ. In ETV6‐NTRK3 fusion–positive tumors, the intracellular ETV6‐NTRK3 chimeric protein undergoes ligand‐independent homo‐ or hetero‐dimerization, leading to constitutive, aberrant activation of oncogenic signaling, causing increased cell growth, survival, and differentiation. The U.S. Food and Drug Administration–approved TRK inhibitors larotrectinib and entrectinib bind and block the ATP binding site of the ETV6‐NTRK3 fusion protein to prevent its oncogenic signaling. Created with BioRender.com. Abbreviations: AKT, anaplastic lymphoma kinase; ETV6, ETS variant transcription factor 6; MAPK, mitogen‐activated protein kinase; NT‐3, neurotrophin 3; NTRK3, neurotrophic tyrosine receptor kinase 3; PI3K, phosphoinositide 3‐kinase; PLCγ, phospholipase‐C γ; TRKA–C, tropomyosin receptor kinase A–C; WT, wild type.
Paper: Locally Recurrent Secretory Carcinoma of the Breast with NTRK3 Gene Fusion. Lindsey Mortensen, et al. Oncologist. 2021 Oct;26(10):818-824. PMC8488779, F3
Pathway figure: Locally Recurrent Secretory Carcinoma of the Breast with NTRK3 Gene Fusion
